Intact DNA
Signalling relations curated in SPIKE. Organism: Homo sapiens.
After finishing of the DNA damge repair process

- Upstream: End of the repair process activates (+) Intact DNA [McKinnon 2007, PMID 17887919]